Caption: Overview of the study design and MR-based mediation framework. Genetic IVs are used to assess causal relationships, subject to three core assumptions regarding the use of IVs. After performing bidirectional UVMR among exposures, mediators, and outcomes, a two-step MR approach is conducted to explore potential mediation pathways
Paper: Genetic inference of the etiological crosstalk between primary glaucomas and retinal vascular occlusions. Chuchu Wang, et al. Adv Ophthalmol Pract Res. 2026;6(2). PMC13223934, F1
Pathway figure: Study design and MR-based mediation framework
